MNXR122847: 3-hydroxyhexanoyl-[acyl-carrier protein] reductase

Reaction: O-(S-3R-hydroxyhexanoylpantetheine-4'-phosphoryl)-L-serine residue + NADP(+) = H(+) + O-(S-3-oxohexanoylpantetheine-4'-phosphoryl)-L-serine residue + NADPH
Mass and charge balanced.
Compounds:
- O-(S-3R-hydroxyhexanoylpantetheine-4'-phosphoryl)-L-serine residue (MNXM12845; chebi:78457), C20H35N3O10PS*2, charge -1, SMILES [*]N[C@@H](COP(=O)([O-])OCC(C)(C)[C@@H](O)C(=O)NCCC(=O)NCCSC(=O)C[C@H](O)CCC)C([*])=O
- NADP(+) (MNXM5; chebi:58349), C21H25N7O17P3, charge -3, SMILES NC(=O)C1=CC=C[N+]([C@@H]2O[C@H](COP(=O)([O-])OP(=O)([O-])OC[C@H]3O[C@@H](N4C=NC5=C4N=CN=C5N)[C@H](OP(=O)([O-])[O-])[C@@H]3O)[C@@H](O)[C@H]2O)=C1
- H(+) (MNXM1; mnx:PROTON), H, charge 1, SMILES [H+]
- O-(S-3-oxohexanoylpantetheine-4'-phosphoryl)-L-serine residue (MNXM728606; chebi:78456), C20H33N3O10PS*2, charge -1, SMILES [*]N[C@@H](COP(=O)([O-])OCC(C)(C)[C@@H](O)C(=O)NCCC(=O)NCCSC(=O)CC(=O)CCC)C([*])=O
- NADPH (MNXM738702; chebi:57783), C21H26N7O17P3, charge -4, SMILES NC(=O)C1=CN([C@@H]2O[C@H](COP(=O)([O-])OP(=O)([O-])OC[C@H]3O[C@@H](N4C=NC5=C4N=CN=C5N)[C@H](OP(=O)([O-])[O-])[C@@H]3O)[C@@H](O)[C@H]2O)C=CC1
EC numbers: 1.1.1.100 (3-oxoacyl-[acyl-carrier-protein] reductase); 2.3.1.85 (fatty-acid synthase system); 2.3.1.86 (fatty-acyl-CoA synthase system)

The same reaction in each source database:
- MetaCyc RXN-9518 (3-hydroxyhexanoyl-[acyl-carrier protein] reductase): a (3R)-3-hydroxyhexanoyl-[acp] + NADP+ <= a 3-oxohexanoyl-[acp] + NADPH + H+
- MetaCyc RXN66-619: a (3R)-3-hydroxyhexanoyl-[acp domain within a fatty acid synthase] + NADP+ <= a 3-oxohexanoyl-[acp domain within a fatty acid synthase] + NADPH + H+
